Reactions and enzymes of one metabolic pathway
1. zeaxanthin + O2 = 3beta-hydroxy-8'-apo-beta-carotenal + 3beta-hydroxy-beta-cyclocitral
   enzyme: no enzyme assigned; crocetin dialdehyde synthase (EC 1.13.11.84)
   note: natural substrates
   ids: MetaCyc RXN-15979; BRENDA BR52243
2. UDP-D-glucose + 2,6,6-trimethyl-4-hydroxy-1-carboxaldehyde-1-cyclohexene = UDP + picrocrocin
   enzyme:  (EC 2.4.1); 2,6,6-trimethyl-4-hydroxy-1-carboxaldehyde-1-cyclohexene glucosyltransferase (EC 2.4.1.B83)
   note: natural substrates
   ids: MetaCyc RXN-8477; BRENDA BR53156
3. picrocrocin + heat = safranal + D-glucopyranose
   enzyme:  (EC 4.2.99)
   note: natural substrates
   ids: MetaCyc RXN-15978
4. 8,8-diapocarotene-8,8-dial + oxidized electron carrier + H2O = crocetin + reduced two electron carrier + H+
   enzyme:  (EC 1.2)
   note: natural substrates, generic
   ids: MetaCyc RXN-8470
5. 3beta-hydroxy-8'-apo-beta-carotenal + O2 = crocetin dialdehyde + 3beta-hydroxy-beta-cyclocitral
   enzyme: no enzyme assigned; crocetin dialdehyde synthase (EC 1.13.11.84)
   note: natural substrates
   ids: MetaCyc RXN-15980; BRENDA BR51176
Gene names in square brackets are Swiss-Prot proteins with that EC number.

Pathway: crocetin biosynthesis (MetaCyc pathway; reactions matched in BKMS-react)